Chorismate biosynthesis in Neisseria meningitidis serogroup C / serotype 2a (strain ATCC 700532 / DSM 15464 / FAM18)

Class: Metabolic intermediate biosynthesis

Sub-pathway: chorismate from D-erythrose 4-phosphate and phosphoenolpyruvate
Step 2 of 7: 3-dehydroquinate synthase, gene aroB (NMC0406), UniProt A1KS84, EC 4.2.3.4
  7-phospho-2-dehydro-3-deoxy-D-arabino-heptonate = 3-dehydroquinate + phosphate [RHEA:21968]
  Cofactors: Co(2+), Zn(2+), NAD(+)
  Location: Cytoplasm
  Function: Catalyzes the conversion of 3-deoxy-D-arabino-heptulosonate 7-phosphate (DAHP) to dehydroquinate (DHQ).
  Evidence for the pathway: by sequence model
Step 3 of 7: 3-dehydroquinate dehydratase, gene aroD (NMC1383), UniProt A1KUQ1, EC 4.2.1.10
  3-dehydroquinate = 3-dehydroshikimate + H2O [RHEA:21096]
  Function: Involved in the third step of the chorismate pathway, which leads to the biosynthesis of aromatic amino acids. Catalyzes the cis-dehydration of 3-dehydroquinate (DHQ) and introduces the first double bond of the aromatic ring to yield 3-dehydroshikimate.
  Evidence for the pathway: by sequence model
Step 4 of 7: Shikimate dehydrogenase (NADP(+)), gene aroE (NMC1810), UniProt A1KVS6, EC 1.1.1.25
  shikimate + NADP(+) = 3-dehydroshikimate + NADPH + H(+) [RHEA:17737]
  Function: Involved in the biosynthesis of the chorismate, which leads to the biosynthesis of aromatic amino acids. Catalyzes the reversible NADPH linked reduction of 3-dehydroshikimate (DHSA) to yield shikimate (SA).
  Evidence for the pathway: by sequence model
Step 6 of 7: 3-phosphoshikimate 1-carboxyvinyltransferase, gene aroA (NMC1366), UniProt A1KUN6, EC 2.5.1.19
  3-phosphoshikimate + phosphoenolpyruvate => 5-O-(1-carboxyvinyl)-3-phosphoshikimate + phosphate [RHEA:21256]
  Location: Cytoplasm
  Evidence for the pathway: by sequence model
Step 7 of 7: Chorismate synthase, gene aroC (NMC1598), UniProt A1KV89, EC 4.2.3.5
  5-O-(1-carboxyvinyl)-3-phosphoshikimate = chorismate + phosphate [RHEA:21020]
  Cofactors: FMNH2
  Evidence for the pathway: by sequence model
